Amigo2
Organism: Mus musculus
Protein name: Amphoterin-induced protein 2

Receptors in cell-cell communication lists:
Amigo1 (Amphoterin-induced protein 1): listed by NicheNet v1; predicted